MNXR149675: R06741

Reaction: 1-piperideine + H2O = 5-aminopentanal
Mass and charge balanced.
Compounds:
- 1-piperideine (MNXM1438; chebi:144897), C5H10N, charge 1, SMILES C1=[NH+]CCCC1
- H2O (WATER; mnx:WATER), H2O, charge 0, SMILES [H]O[H]
- 5-aminopentanal (MNXM5010; chebi:144896), C5H12NO, charge 1, SMILES [NH3+]CCCCC=O

The same reaction in each source database:
- Rhea 61628: 5-aminopentanal = 1-piperideine + H2O
- ModelSEED rxn04572: 5-Aminopentanal = H2O + Piperideine
- ModelSEED rxn07148 (R06741): 5-Aminopentanal = H2O + Piperideine
